Regulon: FMN regulon
Species: Bacillus clausii KSM-K16
Database: RegPrecise 3
Biological process: Riboflavin biosynthesis
Effector: Flavin mononucleotide
Regulator family: RF00050
Regulog: FMN - Bacillales
Regulator type: RNA regulatory element
Size: 4 genes in 2 operons
Method: comparative genomics reconstruction; positions are relative to the first gene's start codon

Regulated operons:
- ribE-ribBA-ribH. Element: CTCAACTTCGGGGCA... at -282 (score 108.7). Genes: ribE (ABC1811): Riboflavin synthase alpha chain (EC 2.5.1.9); ribBA (ABC1812): 3,4-dihydroxy-2-butanone 4-phosphate synthase / GTP cyclohydrolase II (EC 3.5.4.25); ribH (ABC1813): 6,7-dimethyl-8-ribityllumazine synthase (EC 2.5.1.9).
- impX. Element: GGTATCTTCGGGGCA... at -250 (score 102.2). Genes: impX (ABC3060): Predicted riboflavin transporter, EamA family.
